# acyl-[glycerolipid],ferrocytochrome b5:oxygen oxidoreductase [omega(9-4),omega(9-5) cis-dehydrogenating]
KEGG reaction R11644

Equation:
Linoleoyl-[glycerolipid] + 2 Ferrocytochrome b5 + Oxygen + 2 H+ <=> Pinolenoyl-[glycerolipid] + 2 Ferricytochrome b5 + 2 H2O

Compounds:
* H2O (C00001, H2O)
* Oxygen (C00007, O2)
* H+ (C00080, H)
* Ferricytochrome b5 (C00996)
* Ferrocytochrome b5 (C00999)
* Linoleoyl-[glycerolipid] (C21529, C18H31OR)
* Pinolenoyl-[glycerolipid] (C21530, C18H29OR)

Substrate-product pairs:
* Linoleoyl-[glycerolipid] / Pinolenoyl-[glycerolipid] (RC00917)

Enzymes:
* acyl-lipid omega-(9-4) desaturase (EC 1.14.19.12)
